Curated chemical-gene interactions, Comparative Toxicogenomics Database
Organism: Mus musculus

The compound results in increased expression of mRNA:
- Adrb3 (PMID 10725275)

The compound results in increased expression of protein:
- Adrb3 (PMID 10725275)

Interactions in context:
- the compound binds to and results in decreased activity of ADRB3 protein (PMID 20930473)
- [the compound results in increased expression of ADRB3 mRNA] which results in increased susceptibility to disodium (R,R)-5-(2-((2-(3-chlorophenyl)-2-hydroxyethyl)-amino)propyl)-1,3-benzodioxole-2,3-dicarboxylate (PMID 10725275)
- the compound inhibits the reaction [Nebivolol results in increased expression of PPARGC1A protein] (PMID 23886954)
- the compound inhibits the reaction [Nebivolol results in increased expression of SIRT3 protein] (PMID 23886954)
- the compound inhibits the reaction [Nebivolol affects the expression of SOD2 protein] (PMID 23886954)
- the compound inhibits the reaction [lipid mobilizing substance results in increased expression of UCP2 protein] (PMID 15026812)

Compound: 3-(2-ethylphenoxy)-1-(1,2,3,4-tetrahydronaphth-1-ylamino)-2-propanol oxalate (MeSH C097869)
